Heme O biosynthesis in Rickettsia prowazekii (strain Madrid E)

Class: Porphyrin-containing compound metabolism

Sub-pathway: heme O from protoheme
Step 1 of 1: Protoheme IX farnesyltransferase, gene ctaB (RP346), UniProt Q9ZDI2, EC 2.5.1.141
  heme b + (2E,6E)-farnesyl diphosphate + H2O = Fe(II)-heme o + diphosphate [RHEA:28070]
  Location: Cell inner membrane; Multi-pass membrane protein
  Evidence for the pathway: by sequence model
